Ins1 (MGI:MGI:96572)
GO-CAM causal activity model. Organism: Mus musculus.

Annotated activities:
- Ins1 acts causally upstream of or within D-glucose transmembrane transport [author statement supported by traceable reference: PMID 12297296]
Other statements:
- Ins1 (located in cytosol) [direct assay: PMID 21828338]